SynGO synapse annotation of tom-1
Organism: Caenorhabditis elegans
Type: Gene Ontology causal activity model
Rationale: Gracheva et al assess peptide secretion in C. elegans tomosyn-1 mutants and demonstrate a 50% reduction of presynaptic dense core vesicles corresponding to enhanced peptide release. In contrast, overexpression of the protein leads to accumulation of DCVs (Fig. 1). In order to correlate these EM observations directly to enhanced peptide release, the authors apply an imaging assay to measure the amount of secreted YFP-tagged neuropeptide NLP-21 (the neuropeptide is taken up by coelomocytes, whose fluorescent intensity provides an indirect measurement of neuropeptide secretion) and demonstrate increased peptide release in tom-1 mutants. These observation suggests that tom-1 mut effects DCV exocytosis rather than DCV biogenesis. In order to solidify the effect of tom-1 on DCV priming, the authors investigate the functional interplay between tom-1 and DCV priming factor unc-31 (CAPS). Gracheva shows that whereas unc-31 mutation exhibits accumulation of DCV, tom-1 mut partially diminishes the latter, suggesting a mechanisms of tom-1 restriction of unc-31-dependent fusion (fig. 4).. Experimental description: Given that there may be distinct priming mechanisms for SVs and DCVs, in this study we addressed whether TOM-1 has a role in regulating DCV release, and whether it genetically interacts with C. elegans UNC-31.
Gene products: tom-1

Annotated activities:
1. activity of tom-1 [PMID 17881523]
   part of: regulation of presynaptic dense core granule exocytosis (occurs in neuromuscular junction) [PMID 17881523]